Compound: Dianthramine
KEGG compound C08478
Also called: 2,2'-Iminobis(4-hydroxybenzoic acid)

[Properties]
* Formula: C14H11NO6
* Exact mass: 289.0586
* Mol weight: 289.24

[Cross-references]
* CAS: 136945-65-8
* PubChem: 10671
* ChEBI: 4492
* KNApSAcK: C00001537
* J-GLOBAL: J2.766.051G
